Pathway figure: CoA biosynthesis in E
Paper: Metabolic perturbation of an essential pathway: evaluation of a glycine precursor of Coenzyme A. Michael Rothmann, et al. J Am Chem Soc. ;135(16):5962-5965. PMC3657554, S1

Caption: CoA biosynthesis in E. coli and its use to convert a carrier protein (CP) from its apo-to holo-form.
